Pathway: quercetin degradation
Organism: Thermoplasma acidophilum (strain ATCC 25905 / DSM 1728 / JCM 9062 / NBRC 15155 / AMRC-C165)

Class: Flavonoid metabolism

Member: Putative quercetin 2,3-dioxygenase Ta0133, gene Ta0133, UniProt Q9HLU2, EC 1.13.11.24
  quercetin + O2 = 2-(3,4-dihydroxybenzoyloxy)-4,6-dihydroxybenzoate + CO [RHEA:15381]
  Cofactors: a divalent metal cation
  Function: Putative quercetin 2,3-dioxygenase.
